Reaction: L-Methionyl-tRNA(Met) + 10-Formyltetrahydrofolyl-[Glu](3) <-> N-Formylmethionyl-tRNA(fMet) + Tetrahydrofolyl-[Glu](3) (SABIO-RK)

Enterococcus faecalis: methionyl-tRNA formyltransferase (EC 2.1.2.9), fmt (Q82ZD8). Source: Initiation of protein synthesis by folate-sufficient and folate-deficient Streptococcus faecalis R: partial purification and properties of methionyl-transfer ribonucleic acid synthetase and methionyl-transfer ribonucleic acid formyltransferase (PMID 4206871).
  - L-Methionyl-tRNA(Met) + 10-Formyltetrahydrofolyl-[Glu](3) => N-Formylmethionyl-tRNA(fMet) + Tetrahydrofolyl-[Glu](3); rate law Michaelis-Menten; pH 7.25, 30 °C; Km(10-Formyltetrahydrofolyl-[Glu](3)) 1.6e-05 M
  - L-Methionyl-tRNA(Met) + 10-Formyltetrahydrofolyl-[Glu](3) => Tetrahydrofolyl-[Glu](3) + N-Formylmethionyl-tRNA(fMet); rate law Michaelis-Menten; pH 7.25, 30 °C; Km(10-Formyltetrahydrofolyl-[Glu](3)) 1.1e-05 M